Pathway figure: Cartoon representing CsA-mediated activation of TGF B1-dependent signaling leading to epithelial-mesenchymal transition in epidermoid carcinoma cells
Paper: Cyclosporine A mediates Pathogenesis of Aggressive Cutaneous Squamous Cell Carcinoma by Augmenting Epithelial-Mesenchymal Transition: Role of TGF-β Signaling Pathway. Stephanie B. Walsh, et al. Mol Carcinog. ;50(7):516-527. PMC3110643, Fig. 7
Candidate Homo sapiens genes, from OCR of the figure and alias matching: SMAD2, SMAD3, SMAD7, SMAD4, CDH1, SP1, CDH2

Caption: Cartoon representing CsA-mediated activation of TGF β1-dependent signaling leading to epithelial-mesenchymal transition in epidermoid carcinoma cells. Green arrows represent levels of proteins in parental carcinoma cells and red arrows represent the alterations in the expression of these proteins following CsA treatment.
